Organism: Homo sapiens
Source: miRTarBase
Content: experimentally tested microRNA to target interactions; genes are those of the organism named

Weak evidence from HITS-CLIP, PMID 19536157 (1):
- ENAH (ENAH actin regulator)

Weak evidence from HITS-CLIP, PMID 23313552 (5):
- PPP1R10 (protein phosphatase 1 regulatory subunit 10)
- DBR1 (debranching RNA lariats 1)
- NR4A3 (nuclear receptor subfamily 4 group A member 3)
- MIER3 (MIER family member 3)
- SCARF1 (scavenger receptor class F member 1)

Weak evidence from HITS-CLIP, PMID 23706177 (1):
ZNF584

Weak evidence from HITS-CLIP, PMID 23824327 (4):
FAM151B HOXA9 MT1A OR7D2

Weak evidence from HITS-CLIP, PMID 27418678 (3):
- GRIN2A (glutamate ionotropic receptor NMDA type subunit 2A)
- NFATC3 (nuclear factor of activated T cells 3)
- PHEX (phosphate regulating endopeptidase X-linked)

Weak evidence from PAR-CLIP, PMID 20371350 (13):
ANKRD36, CPE, EIF4A1, NIBAN2, POTEG, POTEM, PRELP, RABGEF1, SAMD14, SLC38A12, UBE2V2, USP22, ZNF264

Weak evidence from PAR-CLIP, PMID 21572407 (5):
- UTP14C (UTP14C small subunit processome component)
- TSPYL1 (TSPY like 1)
- SKI (SKI proto-oncogene)
- PRR3 (proline rich 3)
- DCAF5 (DDB1 and CUL4 associated factor 5)

Weak evidence from PAR-CLIP, PMID 22012620 (7):
- KMT2B (lysine methyltransferase 2B)
- CTNND1 (catenin delta 1)
- SPA17 (sperm autoantigenic protein 17)
- G3BP1 (G3BP stress granule assembly factor 1)
- RAD23B (RAD23 nucleotide excision repair protein B)
- TMEM119 (transmembrane protein 119)
- HADHB (hydroxyacyl-CoA dehydrogenase trifunctional multienzyme complex subunit beta)

Weak evidence from PAR-CLIP, PMID 22100165 (2):
SPATS2 TNFAIP1

Weak evidence from PAR-CLIP, PMID 23446348 (13):
- CRCP (CGRP receptor component)
- GGCX (gamma-glutamyl carboxylase)
- GIGYF1 (GRB10 interacting GYF protein 1)
- KLHL15 (kelch like family member 15)
- MAP7D1 (MAP7 domain containing 1)
- NWD1 (NACHT and WD repeat domain containing 1)
- OGT (O-linked N-acetylglucosamine (GlcNAc) transferase)
- POM121C (POM121 transmembrane nucleoporin C)
- TMEM192 (transmembrane protein 192)
- TRMT10B (tRNA methyltransferase 10B)
- ZNF366 (zinc finger protein 366)
- ZNF460 (zinc finger protein 460)
- ZNF507 (zinc finger protein 507)

Weak evidence from PAR-CLIP, PMID 23592263 (58):
SYT7, ANKRD11, ICOSLG, ANKRD33B, MKLN1, RNF121, ERH, PABPC1L2A, ZNF619, TPM2, P3H1, CHAC1, TBL1XR1, OTUB1, C20orf96, CDC42SE1, MTHFSD, HMGXB4, IFNLR1, USP36, VPS37C, MTUS1, SLC2A14, IDH3A, TRMT9B,
ZNF34, MYL12A, TRIR, CYP4A11, PABPC1L2B, CILK1, UBE2G1, ZC3HAV1L, BTG2, CDCA3, C9orf78, CYP4A22, SCAMP5, KDM5C, ALKBH5, NAT9, METTL1, ARL10, ZNF467, OSBP, SNORC, MDM4, SUMO1, PDP2, SACK1H,
SEMA3F, UCK2, SAMD10, HOXB8, ZFP91, KIF2C, URM1, MRPS27

Weak evidence from PAR-CLIP, PMID 24398324 (3):
TERB2 TSKU ZC3H11A

Weak evidence from PAR-CLIP, PMID 26701625 (23):
- ADGRL1 (adhesion G protein-coupled receptor L1)
- ANKRD52 (ankyrin repeat domain 52)
- BCL2L1 (BCL2 like 1)
- EHD2 (EH domain containing 2)
- FBXL19 (F-box and leucine rich repeat protein 19)
- HDAC5 (histone deacetylase 5)
- HNRNPU (heterogeneous nuclear ribonucleoprotein U)
- HSP90B1 (heat shock protein 90 beta family member 1)
- ING4 (inhibitor of growth family member 4)
- JADE2 (jade family PHD finger 2)
- MBD3 (methyl-CpG binding domain protein 3)
- NFIC (nuclear factor I C)
- NLGN2 (neuroligin 2)
- POLL (DNA polymerase lambda)
- PTK7 (protein tyrosine kinase 7 (inactive))
- RELA (RELA proto-oncogene, NF-kB subunit)
- RPAP1 (RNA polymerase II associated protein 1)
- SBNO1 (strawberry notch homolog 1)
- SENP2 (SUMO specific peptidase 2)
- SLC7A5 (solute carrier family 7 member 5)
- STX1A (syntaxin 1A)
- YARS1 (tyrosyl-tRNA synthetase 1)
- ZFYVE26 (zinc finger FYVE-type containing 26)

Weak evidence from PAR-CLIP, PMID 27292025 (9):
- MEAF6 (MYST/Esa1 associated factor 6)
- TMEM184B (transmembrane protein 184B)
- DUSP8 (dual specificity phosphatase 8)
- TXNIP (thioredoxin interacting protein)
- WNT8B (Wnt family member 8B)
- PRRT2 (proline rich transmembrane protein 2)
- ZRANB2 (zinc finger RANBP2-type containing 2)
- VHLL (VHL like)
- MCFD2 (multiple coagulation factor deficiency 2, ER cargo receptor complex subunit)

microRNA: hsa-miR-3154
